Pathway figure: Isoprenoid-Derived Metabolites and Sugars in the Regulation of Flowering Time: Does Day Length Matter?
Paper: Isoprenoid-Derived Metabolites and Sugars in the Regulation of Flowering Time: Does Day Length Matter?. Katarzyna Gawarecka, et al. Front Plant Sci. 2021;12:765995. PMC8738093, F3
Text mining of the figure suggests these Homo sapiens genes: CPD, CRY2

Caption: Regulation of the floral transition by the brassinosteroid signaling pathway in different photoperiods. Proteins involved in positive or negative signaling pathways under LD are shown in ovals with a light or dark orange background, respectively. Under short-day conditions, the lack of brassinosteroids resulted in a non-flowering phenotype. The positive regulatory interactions are depicted by blue arrows and negative interactions are depicted by red T-bars. The thick lines represent protein-protein interactions, whereas thin lines indicate transcriptional regulation. Protein complexes are depicted as partially overlapping ovals.
